Organism: Escherichia coli (strain K12 / DH10B)

Sub-pathway: spermidine from putrescine
Step 1 of 1: Polyamine aminopropyltransferase, gene speE (ECDH10B_0101), UniProt B1XC96, EC 2.5.1.16
  S-adenosyl 3-(methylsulfanyl)propylamine + putrescine = S-methyl-5'-thioadenosine + spermidine + H(+) [RHEA:12721]
  Location: Cytoplasm
  Function: Catalyzes the irreversible transfer of a propylamine group from the amino donor S-adenosylmethioninamine (decarboxy-AdoMet) to putrescine (1,4-diaminobutane) to yield spermidine.
  Evidence for the pathway: by sequence model

Pathway: spermidine biosynthesis (amine and polyamine biosynthesis) in Escherichia coli (strain K12 / DH10B).
